hsa-miR-8060
Homo sapiens, miRTarBase

Content: experimentally tested microRNA to target interactions; genes are those of the organism named

Weak evidence from HITS-CLIP, PMID 19536157 (3):
- AP5M1 (adaptor related protein complex 5 subunit mu 1)
- TENM1 (teneurin transmembrane protein 1)
- ZBTB37 (zinc finger and BTB domain containing 37)

Weak evidence from HITS-CLIP, PMID 21572407 (1):
- NUDT4 (nudix hydrolase 4)

Weak evidence from HITS-CLIP, PMID 23313552 (6):
- DNAJC3 (DnaJ heat shock protein family (Hsp40) member C3)
- FTO (FTO alpha-ketoglutarate dependent dioxygenase)
- LIFR (LIF receptor subunit alpha)
- PRKAA2 (protein kinase AMP-activated catalytic subunit alpha 2)
- RHOBTB3 (Rho related BTB domain containing 3)
- SPTY2D1 (SPT2 chromatin protein domain containing 1)

Weak evidence from HITS-CLIP, PMID 23824327 (11):
- MICA (MHC class I polypeptide-related sequence A)
- FSIP2 (fibrous sheath interacting protein 2)
- CARNMT1 (carnosine N-methyltransferase 1)
- EDIL3 (EGF like and discoidin domains 3)
- EHD3 (EH domain containing 3)
- LEMD2 (LEM domain nuclear envelope protein 2)
- NT5DC3 (5'-nucleotidase domain containing 3)
- STK17A (serine/threonine kinase 17a)
- CA8 (carbonic anhydrase 8 (inactive))
- PITPNB (phosphatidylinositol transfer protein beta)
- ARMH3 (armadillo like helical domain containing 3)

Weak evidence from HITS-CLIP, PMID 27418678 (1):
SH3TC2

Weak evidence from PAR-CLIP, PMID 20371350 (13):
NBPF11, NBPF3, IGF1R, PLEKHA1, TFAP2A, NBPF14, NBPF1, NBPF10, CCNT1, GPX1, NBPF12, NBPF15, SERBP1

Weak evidence from PAR-CLIP, PMID 21572407 (9):
BAG4, PLAG1, SRPRB, FAM3C, TAF6, ARF6, PTBP3, TRIM4, CDKN1B

Weak evidence from PAR-CLIP, PMID 22012620 (4):
- LRIG3 (leucine rich repeats and immunoglobulin like domains 3)
- PPIL3 (peptidylprolyl isomerase like 3)
- STC2 (stanniocalcin 2)
- SULT1B1 (sulfotransferase family 1B member 1)

Weak evidence from PAR-CLIP, PMID 22100165 (3):
- HOXA1 (homeobox A1)
- PEX2 (peroxisomal biogenesis factor 2)
- ZNF99 (zinc finger protein 99)

Weak evidence from PAR-CLIP, PMID 22291592 (1):
LGI3

Weak evidence from PAR-CLIP, PMID 23446348 (4):
NONO, TMEM229B, LONRF2, TUBB8

Weak evidence from PAR-CLIP, PMID 23592263 (16):
- ATXN1 (ataxin 1)
- CPS1 (carbamoyl-phosphate synthase 1)
- DCAF15 (DDB1 and CUL4 associated factor 15)
- EDN1 (endothelin 1)
- EIF1 (eukaryotic translation initiation factor 1)
- HLA-A (major histocompatibility complex, class I, A)
- QRFPR (pyroglutamylated RFamide peptide receptor)
- RBFOX2 (RNA binding fox-1 homolog 2)
- RPS14 (ribosomal protein S14)
- SLC16A1 (solute carrier family 16 member 1)
- SOCS1 (suppressor of cytokine signaling 1)
- TBC1D13 (TBC1 domain family member 13)
- TM9SF1 (transmembrane 9 superfamily member 1)
- UCK1 (uridine-cytidine kinase 1)
- USP37 (ubiquitin specific peptidase 37)
- ZKSCAN1 (zinc finger with KRAB and SCAN domains 1)

Weak evidence from PAR-CLIP, PMID 24398324 (3):
MAPK8 TXNIP FZD6

Weak evidence from PAR-CLIP, PMID 26701625 (1):
ALDH9A1

Weak evidence from PAR-CLIP, PMID 27292025 (1):
NEURL4
